EC 3.1.1.53: sialate O-acetylesterase (BRENDA) (part 2 of 3)

Steenbergen, S.M.; Lee, Y.C.; Vann, W.F.; Vionnet, J.; Wright, L.F.; Vimr, E.R. Separate pathways for O acetylation of polymeric and monomeric sialic acids and identification of sialyl O-acetyl esterase in Escherichia coli K1 (2006), J. Bacteriol., 188, 6195-6206.
Organisms: Escherichia coli, Escherichia coli K1
Substrates and products: cytidine 5'-monophospho-N-acetylneuraminic acid + H2O -> ? [Escherichia coli, Escherichia coli K1]
Localisation: cytoplasm [Escherichia coli]
pH range: 7.5-9 [Escherichia coli]
Names used: sialyl O-acetyl esterase [Escherichia coli]

Lewis, A.L.; Cao, H.; Patel, S.K.; Diaz, S.; Ryan, W.; Carlin, A.F.; Thon, V.; Lewis, W.G.; Varki, A.; Chen, X.; Nizet, V. NeuA sialic acid O-acetylesterase activity modulates O-acetylation of capsular polysaccharide in group B Streptococcus (2007), J. Biol. Chem., 282, 27562-27571.
Organisms: Streptococcus agalactiae
Substrates and products: 9-O-acetyl-N-acetylneuraminic acid + H2O -> N-acetylneuraminic acid + acetate
Cloning: expression in E. coli BL21
Purification: nickelnitrilotriacetic acid-agarose chromatography
Names used: sialic acid O-acetylesterase

Srinivasan, G.V.; Schauer, R. Assays of sialate-O-acetyltransferases and sialate-O-acetylesterases (2008), Glycoconj. J., 26, 935-944.
Organisms: influenza C virus
Substrates and products: N-acetyl-9-O-acetylneuraminic acid + H2O -> ?
pH optimum: 7.5 (assay at)
Temperature optimum: 37 °C (assay at)
Names used: sialate-O-acetylesterases; SOAE

Mayr, J.; Haselhorst, T.; Langereis, M.A.; Dyason, J.C.; Huber, W.; Frey, B.; Vlasak, R.; de Groot, R.J.; von Itzstein, M. Influenza C virus and bovine coronavirus esterase reveal a similar catalytic mechanism: new insights for drug discovery (2008), Glycoconj. J., 25, 393-399.
Organisms: bovine coronavirus, bovine coronavirus BcoV, influenza C virus, influenza C virus Johannesburg
Protein: BcoV [bovine coronavirus, bovine coronavirus BcoV]; HE (P07975) (INF-C) [influenza C virus, influenza C virus Johannesburg]
Natural substrates and products: alpha-anomer specificity [bovine coronavirus, influenza C virus, influenza C virus Johannesburg, bovine coronavirus BcoV]; Ser57 is essential for substrate binding and orientation and catalytic activity, NMR-analyses and molecular modelling [influenza C virus, influenza C virus Johannesburg]
Substrates and products: methyl 6-O-(N-acetyl-9-O-acetyl-alpha-D-neuramin-2-yl)-alpha-D-glucoside + H2O -> methyl 6-O-(N-acetyl-alpha-D-neuramin-2-yl)-alpha-D-glucoside + acetate (methyl N-acetylneuraminide, 25°C, 60 min, pH 7; product: NMR-based enzyme assay) [bovine coronavirus]; methyl 6-S-(N-acetyl-9-O-acetyl-alpha-D-neuramin-2-yl)-6-thio-alpha-D-glucoside + H2O -> methyl 6-S-(N-acetyl-alpha-D-neuramin-2-yl)-alpha-D-glucoside + acetate (thio-linked N-acetylneuraminosylglucoside, 25°C, 60 min, pH 7; product: NMR-based enzyme assay) [bovine coronavirus, influenza C virus, bovine coronavirus BcoV]; enzyme activity independent of chemical nature of aglycon moiety [influenza C virus, influenza C virus Johannesburg]; specific for alpha-anomer of N-acetyl-9-O-acetyl-neuraminic acid, N-acetyl-9-O-acetyl-neuraminic acid beta-methylglycoside is no substrate (60 min, 25°C, pH 7) [bovine coronavirus, influenza C virus, influenza C virus Johannesburg, bovine coronavirus BcoV]; substrate specificity towards aglycon moiety [bovine coronavirus, bovine coronavirus BcoV]; N-acetyl-9-O-acetyl-neuraminic acid + H2O -> N-acetylneuraminic acid + acetate (25°C, 60 min, pH 7, slow activity due to alpha: beta anomeric ratio of about 5: 95; product: NMR-based enzyme assay) [bovine coronavirus]; N-acetyl-9-O-acetyl-neuraminic acid + H2O -> N-acetylneuraminic acid + acetate (25°C, 60 min, pH 7, slow activity due to alpha: beta anomeric ratio of about 5:95; product: NMR-based enzyme assay) [influenza C virus]; N-acetyl-9-O-acetyl-neuraminic acid alpha-methylglycoside + H2O -> N-acetylneuraminic acid alpha-methylglycoside + acetate (methyl N-acetylneuraminide, 25°C, 60 min, pH 7; product: NMR-based enzyme assay) [influenza C virus]; p-nitrophenyl acetate + H2O -> p-nitrophenol + acetate [bovine coronavirus, influenza C virus, influenza C virus Johannesburg, bovine coronavirus BcoV]
kcat: methyl-linked N-acetyl-neuraminide (N-acetyl-9-O-acetyl-neuraminic acid alpha-methylglycoside) and thio-linked N-acetylneuraminosylglucoside (N-acetyl-9-O-acetyl-2,6-alpha-S-glucosyl-neuraminic acid alpha-methylglycoside) hydrolysed at similar rates [influenza C virus]; methyl-linked N-acetyl-neuraminide (N-acetyl-9-O-acetyl-neuraminic acid alpha-methylglycoside) hydrolysed at higher rate than thio-linked N-acetylneuraminosylglucoside (N-acetyl-9-O-acetyl-2,6-alpha-S-glucosyl-neuraminic acid alpha-methylglycoside) [bovine coronavirus]
Crystal structure: molecular modelling using PDB: 1FLC, and alpha-methyl or beta-methyl glycosides of 9-acetamido-9-deoxy-N-acetylneuraminic acid or N-acetyl-9-O-acetyl-2,6-alpha-S-glucosyl-neuraminic acid alpha-methylglycoside as substrates, no interaction between aglycon moiety and the enzyme or its active site, catalytic triad: Ser57, His355, Asp352, catalysis involves conformational change of Ser57 side chain in order to enable 9-O-acetyl-binding and position for nucleophilic attack on 9-O-acetate carbonyl carbon, beta-anomer substrate lacks bi-dendate interaction between C-1 carboxylate group and Asp352 and is no suitable substrate [influenza C virus]
Purification: from baculovirus infected insect Sf9 cells as GFP-fusion protein by ultracentrifugation, ion-exchange chromatography on Q-Sepharose FF column and dialysis [influenza C virus]
Application: drug development (drug design, two essential pharmacophoric groups of ligand: 9-O-acetyl group and C-1 carboxylate group, anti-virus infection) [bovine coronavirus, influenza C virus]
Names used: haemagglutinin esterase [bovine coronavirus]; haemagglutinin esterase fusion [influenza C virus]; HE [bovine coronavirus]; HEF [influenza C virus]; INF-C esterase [influenza C virus]

Schauer, R.; Shukla, A.K. Isolation and properties of two sialate-O-acetylesterases from horse liver with 4- and 9-O-acetyl specificities (2008), Glycoconj. J., 25, 625-632.
Organisms: Equus sp.
Substrates and products: 4-O-acetyl sialic acid + H2O -> sialic acid + acetate; 9-O-acetyl sialic acid + H2O -> sialic acid + acetate; alpha-naphthylacetate, 9-O-acetyl sialyllactose, serum alpha1 acid glycoprotein, and erythrocyte membranes containing N-acetyl-4-O-acetylneuraminic acid or N-acetyl-9-O-acetylneuraminic acid are susceptible to SOAE catalysed hydrolysis; glycosidically linked sialic acids are also substrate, hydrolysis of 20% under standard conditions; liberation of sialic acid from gland mucin (mainly containing N-acetyl-4-O-acetylneuraminic acid); N-acetyl-4-O-acetylneuraminic acid is slightly preferred over N-acetyl-9-O-acetylneuraminic acid as substrate for esterase with pI 5.7; N-acetyl-7-O-acetylneuraminic acid is no substrate; N-acetyl-4-O-acetylneuraminic acid + H2O -> N-acetylneuraminate + acetate (pH 8, 30 min, 37°C, catalysed only by esterase with pI 5.7; product: analyses by HPLC); N-acetyl-9-O-acetylneuraminic acid + H2O -> N-acetylneuraminate + acetate (pH 8, 30 min, 37°C, catalysed by esterase with pI 4.8 and esterase with pI 5.7; product: analyses by HPLC)
Metals and ions: Cu2+ (1 mM, block of essential SH-groups); Hg2+ (1 mM, block of essential SH-groups); Zn2+ (1 mM, block of essential SH-groups)
Inhibitors (-): diisopropylfluorophosphate (1 mM, 25°C, 15 min, total loss of activity); bis-(4-nitrophenyl)phosphate, 1 mM Ca2+, 1 mM ethylene diaminotetraacetate (EDTA) without influence on activity; paraoxon (diethyl-4-nitrohenylphosphate (E600), 1 mM at 25°C within 15 min leads to total loss of activity)
KM: 0.3 mM for 4-O-acetyl-sialic acid (low pI esterase form, obtained with free sialic acid); 1.1 mM for 9-O-acetyl-sialic acid (low pI esterase form, obtained with free sialic acid); 1.3 mM for 9-O-acetyl-sialic acid (high pI esterase form, obtained with free sialic acid)
Specific activity: 0.00012 µmol/min/mg (homogenate); 0.104 µmol/min/mg (after preparative isoelectric focussing, pI 4.8)
Source tissue: liver
Molecular weight: 54000 Da (gel-filtration)
pH optimum: 8.4-8.6
pH range: 7 (60% lower activity compared to optimum)
pI: 4.8 (isoelectric focusing, low pI form); 5.7 (isoelectric focusing, high pI form)
Stability: partially purified esterase (from second ion exchange chromatography) resistant to freezing-thawing cycles, presence of beta-mercaptoethanol during purification preserves enzyme activity
Storage: -20°C, after preparative isoelectric focusing, few weeks, total loss of activity, -70°C, frozen liver, stable for 1-2 years
Oxidation stability: 15 min incubation with 1 mM 4-hydroxymercuribenzoate at 25°C leads to total loss of activity
Purification: from fresh tissue by ultracentrifugation (dialysis of supernatant), followed by gel-filtration on Sephadex G-200 column, ion-exchange chromatography on Sephadex-DEAE-A-50 column, second ion-exchange chromatography on DEAE-Sephacel column, isoelectric focussing on ampholine of pH 3.5-9.5 and a saccharose gradient, and final dialysis, 866% purification compared to homogenate
Names used: sialate esterase; sialate-O-acetylesterase; SOAE

Cariappa, A.; Takematsu, H.; Liu, H.; Diaz, S.; Haider, K.; Boboila, C.; Kalloo, G.; Connole, M.; Shi, H.N.; Varki, N.; Varki, A.; Pillai, S. B cell antigen receptor signal strength and peripheral B cell development are regulated by a 9-O-acetyl sialic acid esterase (2009), J. Exp. Med., 206, 125-138.
Organisms: Mus musculus
Protein: C57BL/6 wild-type or homozygous Siae deficient knockout mice, and B6.129S7-Rag1-deficient mice
Natural substrates and products: enhanced B-cell receptor signalling through hyper-9-O-acetylation of alpha2-6-linked sialic acid on N-glycans and defective CD22 inhibitory signalling in absence of the enzyme
Function: malfunction (mice with a mutation in sialate: O-acetyl esterase (inframe deletion of exon 2, resulting in a protein lacking esterase activity) exhibit enhanced B cell receptor activation, defects in peripheral B cell development, and spontaneously develop antichromatin autoantibodies and glomerular immune complex deposits. The 9-O-acetylation state of sialic acid regulates the function of CD22, a Siglec that functions in vivo as an inhibitor of BCR signaling)
Localisation: cell surface (isoform Lse, secreted from post-Golgi vesicle, limited lysosomal localisation)
Source tissue: B-lymphocyte (catalytic regulation of B cell receptor (BCR) signalling and B-cell development, knockout mice: striking decrease in number of splenic marginal zone B-cells and marginal zone B-cell precursors, reduced number in follicular B-cells, loss of recirculating B-cells in bone marrow, lymphocyte-intrinsic defects); splenocyte
Names used: 9-O-acetyl sialic acid esterase (Siae gene encodes two splice forms); Lse (one splice variant); SIAE; sialate-O-acetylesterase; sialate: O-acetyl esterase; sialic acid acetyl esterase; sialic acid O-acetylesterase

Zeng, Q.; Langereis, M.A.; van Vliet, A.L.; Huizinga, E.G.; de Groot, R.J. Structure of coronavirus hemagglutinin-esterase offers insight into corona and influenza virus evolution (2008), Proc. Natl. Acad. Sci. USA, 105, 9065-9069.
Organisms: bovine coronavirus
Protein: HE (P15776) (BcoV, strain Mebus)
Natural substrates and products: purified enzyme destroys BCoV receptors on rat erythrocytes and Madin-Darby bovine kidney (MDBK) cells
Substrates and products: 5-N-acetyl-4,9-di-O-acetylneuraminic acid alpha-methylglycoside + H2O -> 4,9-di-O-acetylneuraminic acid alpha-methylglycoside + acetate (sialate-9-O-acetylesterase activity; product: analysis by gas chromatography/mass spectrometry); p-nitrophenyl acetate + H2O -> p-nitrophenol + acetate
Variants: F211A (abrogated ligand recognition and binding); L266A (abrogated ligand recognition and binding); L267A (abrogated ligand recognition and binding); S40A (catalytically inactive, active site residue, retained lectin activity); Y184A (decreased ligand binding affinity)
Subunits: dimer (crystal structure, disulphide-linkage through Cys385, 2fold crystallographic symmetry)
Crystal structure: apo-enzyme (PDB: 3CL4) or mutant S40A in complex with 5-N-acetyl-4,9-di-O-acetylneuraminic acid alpha-methylglycoside (PDB: 3CL5), hanging drop vapour diffusion, 18°C, 2 weeks, precipitant: 16% polyethylene glycol 8000 and 20% glycerol or 10% polyethylene glycol 3350, hexagonal bipyramide crystals: space groups: P6(5)22, unit cell parameter: a, b: 88.8-89.3, c: 280.4-282.4, soaking with 7 mM 5-N-acetyl-4,9-di-O-acetylneuraminic acid alpha-methylglycoside, molecular replacement using PDB: 1FLC (for apo-enzyme) or wild-type structure (for S40A mutant) as template, three domains: receptor-binding domain (R), acetylase domain (E, strictly conserved), and membrane-proximal domain (MP), homodimer of 2fold crystallographic symmetry with 2 major contact regions (CR1: bridges R domains, CR2: involves MP), disorder of residues 377-388, E-domain: SGNH-hydrolase fold, active site with catalytic triad (Ser40, His329, Asp326) and oxyanion hole (Asn104, Ser40, Gly75), highly variable surface loop (residues 47-54) is site of antigenic variation, R-domain: different from those of hemagglutinin-esterase fusion (HEF) and agglutinin (HA) (plasticity), binding of ligand in opposite orientation involving residues Leu212, Asn214, Ser213, Tyr184, Phe211, Leu266, Leu267 (hydrophobic pocket), coordination of potassium and water by Asp220, Ser221, Gln222, Ser263, Glu265, Leu267
Cloning: sequence encoding ectodomain (residues 19-388) in plasmid pCD5-BCoVHE-T-Fc for expression with N-terminal CD5 signal peptide and C-terminal thrombin cleavage site followed by human IgG1 Fc domain in N-acetylglucosaminyltransferase-deficient HEK293S cells
Purification: from HEK293S cells by protein A-affinity chromatography followed by on-bead thrombin digestion
Application: drug development (broad-spectrum antivirals that target orthomyxo- and coronavirus sialate-O-acetylesterases); molecular biology (origin and evolution of viral hemagglutinin-esterases)
Names used: BCoVHE; HE; hemagglutinin-esterase

Mueller, A.; Solem, S.T.; Karlsen, C.R.; Jørgensen, T.Ø. Heterologous expression and purification of the infectious salmon anemia virus hemagglutinin esterase (2008), Protein Expr. Purif., 62, 206-215.
Organisms: Isavirus salaris
Protein: ISAV 4, isolate 4, Glesvaer/2/90
Substrates and products: p-nitrophenyl acetate + H2O -> p-nitrophenol + acetate (pH 8)
Metals and ions: NaCl (150 mM, inhibitory at 500 mM when pH below pH 8)
Post-translational modification: glycoprotein (purified, recombinant protein, deglycosylation with N-glycosidase F)
Molecular weight: 37230 Da (MALDI-TOF mass spectrometry); 37700 Da (theoretical); 40000 Da (SDS-PAGE, purified, recombinant protein)
pH optimum: 8 (HEPES buffer, activity affected at high NaCl concentrations (500 mM))
pH range: 6.8-8.2 (HEPES buffer)
Storage: -20°C, 20 mM HEPES 150 mM NaCl pH 8, 3 weeks, fully active; 4°C, 20 mM HEPES 150 mM NaCl pH 8, 1 week, fully active
Oxidation stability: contains disulfide bonds
Cloning: in pBACgus-6, -3, -1 for baculovirus-mediated expression for 4 h at 20°C with C-terminal hexa-His-tag in insect Sf9 cells, deletion of transmembrane region and cytoplasmic tail
Purification: nickel-affinity chromatography, elution with 500 mM imidazole, pH 7.5, yield of 300 microg soluble recombinant protein per litre Sf9 cell culture (3 mg/l insoluble)
Names used: HE; hemagglutinin esterase; recHE4 (recombinant HE)

Song, L.; Zhou, H.; Cai, X.; Li, C.; Liang, J.; Jin, C. NeuA O-acetylesterase activity is specific for CMP-activated O-acetyl sialic acid in Streptococcus suis serotype 2 (2011), Biochem. Biophys. Res. Commun., 410, 212-217.
Organisms: Streptococcus suis
Protein: serotype 2
Natural substrates and products: CMP-O9-acetyl-N-acetylneuraminate + H2O -> CMP-N-acetylneuraminate + acetate (SsNeuA is a bifunctional CMP-Neu5Ac synthetase/O-acetylesterase, which strictly de-O-acetylates CMP-O-acetyl-Neu5Ac)
Substrates and products: 4-nitrophenyl acetate + H2O -> 4-nitrophenol + acetate
Metals and ions: Mg2+ (activates)
Activators (+): CTP (activates)
Specific activity: 1.8 µmol/min/mg (purified recombinant 29 kDa O-acetylesterase fragment, pH 7.2, 37°C)
Function: SsNeuAc contains a asignature consensus sequence for serine esterase, Gly-Xaa-Ser-Xaa-Gly, is found within the C-terminal half; physiological function (the O-acetylesterase is probably essential for the synthesis of capsular Neu5Ac in Streptococcus suis)
Variants: the mutant SsNeuAs truncated from 166 to 233 amino acids at the N-terminal a re active for pNP-Ac and their esterase activities are almost the same as the wild-type, only with one exception of the SsNeuA167-410, while the mutant SsNeuAs terminated at amino acid position of 227, 232, 233, 241, 247, 267, 283, 293, 312, 322, 338, 355 and 377 are inactive in CMP-Neu5Ac synthetase activity, even removal of 33 amino acid residues at C-terminal of the SsNeuA leads to a complete loss of CMP-Neu5Ac synthetase activity; S258A (site-directed mutagenesis)
Subunits: SsNeuA is cleaved into two fragments, in which the 29-kDa protein recovers from SDS-PAGE still remaining its O-acetylesterase activity. The esterase domain is composed of 177 amino acid residues at C-terminal of the SsNeuA and its activity does not structurally depend on the CMP-Neu5Ac synthetase domain, overview
pH optimum: 8-8.5 (substrate 4-nitrophenyl acetate, wild-type SsNeuA and mutant SsNeuA234-410)
Temperature optimum: 25 °C (substrate 4-nitrophenyl acetate, wild-type SsNeuA and mutant SsNeuA234-410)
Cloning: expression of wild-type and mutant enzymes in Escherichia coli BL21(DE3). SsneuA can restore both CMP-Neu5Ac synthetase and O-acetylesterase activities in complemented enzyme-deficient Escherichia coli strains, but the activities in the complemented strain are different from those in the wild-type Escherichia coli strain. However, the Streptococcus suis O-acetylesterase domain alone is unable to act on intracellular O-acetyl-Neu5Ac in Escherichia coli
Names used: SsNeuA

Stanley, M.; Mayr, J.; Huber, W.; Vlasak, R.; Streicher, H. Synthesis and inhibitory activity of sialic acid derivatives targeted at viral sialate-O-acetylesterases (2011), Eur. J. Med. Chem., 46, 2852-2860.
Organisms: bovine coronavirus, influenza C virus, Murine hepatitis virus, Rat sialodacryoadenitis coronavirus
Protein: BcoV [bovine coronavirus]; SDAV [Rat sialodacryoadenitis coronavirus]
Natural substrates and products: the enzyme of Bovine coronavirus exhibits sialate-9-O-acetylesterase specificity [bovine coronavirus]; the enzyme of Influenza C virus exhibits sialate-9-O-acetylesterase specificity [influenza C virus]; the enzyme of Influenzy C virus exhibits sialate-4-O-acetylesterase specificity [Murine hepatitis virus]; the enzyme of Rat sialoadacryoadenitis coronavirus exhibits sialate-4-O-acetylesterase specificity [Rat sialodacryoadenitis coronavirus]
Substrates and products: 4-nitrophenyl acetate + H2O -> 4-nitrophenol + acetate [influenza C virus, Murine hepatitis virus, bovine coronavirus, Rat sialodacryoadenitis coronavirus]
Inhibitors (-): 3,4-dichloroisocoumarin [bovine coronavirus, influenza C virus, Murine hepatitis virus, Rat sialodacryoadenitis coronavirus]; ammonium (allyl 5-acetamido-3,5-dideoxy-4-O-methyl-D-glycero-alpha-D-galacto-2-nonulopyranosidonate) [Murine hepatitis virus, Rat sialodacryoadenitis coronavirus]; ammonium (allyl 5-acetamido-9-O-methyl-3,5-dideoxy-D-glycero-alpha-D-galacto-2-nonulopyranosidonate) [bovine coronavirus, influenza C virus]; diammonium (allyl 5-acetamido-3,5-dideoxy-4-O-(P-methylphosphonyl)-D-glycero-alpha-D-galacto-2-nonulopyranosidonate) [Murine hepatitis virus, Rat sialodacryoadenitis coronavirus]; diammonium (allyl 5-acetamido-3,5-dideoxy-9-O-(P-methylphosphonyl)-D-glycero-alpha-D-galacto-2-nonulopyranosidonate) [bovine coronavirus, influenza C virus]; synthesis and evaluation of a series of sialosides modified at the 4- and 9-hydroxy group for inhibition of the viral haemagglutinin-esterase activity from various Orthomyxoviruses and Coronaviruses, overview. While no inhibition of the sialate-4-O-acetylesterases from Mouse hepatitis virus strain S or Sialodacryoadenitis virus is found, a 9-O-methyl derivative displays inhibitory activity against recombinant sialate-9-O-acetylesterase from Influenza C virus. No inhibition of Bovine coronavirus by ammonium (allyl 5-acetamido-3,5-dideoxy-4-O-methyl-D-glycero-alpha-D-galacto-2-nonulopyranosidonate) and diammonium (allyl 5-acetamido-3,5-dideoxy-4-O-(P-methylphosphonyl)-D-glycero-alpha-D-galacto-2-nonulopyranosidonate) [bovine coronavirus]; synthesis and evaluation of a series of sialosides modified at the 4- and 9-hydroxy group for inhibition of the viral haemagglutinin-esterase activity from various Orthomyxoviruses and Coronaviruses, overview. While no inhibition of the sialate-4-O-acetylesterases from Mouse hepatitis virus strain S or Sialodacryoadenitis virus is found, a 9-O-methyl derivative displays inhibitory activity against recombinant sialate-9-Oacetylesterase from Influenza C virus. No inhibition of Influenza C virus by ammonium (allyl 5-acetamido-3,5-dideoxy-4-O-methyl-D-glycero-a-D-galacto-2-nonulopyranosidonate) and diammonium (allyl 5-acetamido-3,5-dideoxy-4-O-(P-methylphosphonyl)-D-glycero-a-d-galacto-2-nonulopyranosidonate) [influenza C virus]; synthesis and evaluation of a series of sialosides modified at the 4- and 9-hydroxy group for inhibition of the viral haemagglutinin-esterase activity from various Orthomyxoviruses and Coronaviruses, overview. While no inhibition of the sialate-4-O-acetylesterases from Mouse hepatitis virus strain S or Sialodacryoadenitis virus is found, a 9-O-methyl derivative displays inhibitory activity against recombinant sialate-9-O-acetylesterase from Influenza C virus. No inhibition of Mouse hepatitis virus strain S by ammonium (allyl 5-acetamido-9-O-methyl-3,5-dideoxy-D-glycero-alpha-D-galacto-2-nonulopyranosidonate) and diammonium (allyl 5-acetamido-3,5-dideoxy-9-O-(P-methylphosphonyl)-D-glycero-alpha-D-galacto-2-nonulopyranosidonate) [Murine hepatitis virus]; synthesis and evaluation of a series of sialosides modified at the 4- and 9-hydroxy group for inhibition of the viral haemagglutinin-esterase activity from various Orthomyxoviruses and Coronaviruses, overview. While no inhibition of the sialate-4-O-acetylesterases from Mouse hepatitis virus strain S or Sialodacryoadenitis virus is found, a 9-O-methyl derivative displays inhibitory activity against recombinant sialate-9-O-acetylesterase from Influenza C virus. No inhibition of Rat sialoadacryoadenitis coronavirus by ammonium (allyl 5-acetamido-9-O-methyl-3,5-dideoxy-dglycero-alpha-D-galacto-2-nonulopyranosidonate) and diammonium (allyl 5-acetamido-3,5-dideoxy-9-O-(P-methylphosphonyl)-D-glycero-alpha-D-galacto-2-nonulopyranosidonate) [Rat sialodacryoadenitis coronavirus]
Function: physiological function (besides sialidases, the haemagglutinin-esterases of Influenza C virus, Isavirus, Betacoronaviruses and Toroviruses represent another class of receptor-destroying enzymes, RDEs. They are sialate-O-acetylesterases, SOAE, hydrolysing O-acetyl esters of O-acetylated sialic acid derivatives as sialate-4-O-acetylesterases, 4-SOAE, and sialate-9-O-acetylesterases, 9-SOAE. The enzyme of Bovine coronavirus exhibits sialate-9-O-acetylesterase specificity) [bovine coronavirus]; physiological function (besides sialidases, the haemagglutinin-esterases of Influenza C virus, Isavirus, Betacoronaviruses and Toroviruses represent another class of receptor-destroying enzymes, RDEs. They are sialate-O-acetylesterases, SOAE, hydrolysing O-acetyl esters of O-acetylated sialic acid derivatives as sialate-4-O-acetylesterases, 4-SOAE, and sialate-9-O-acetylesterases, 9-SOAE. The enzyme of Influenza C virus exhibits sialate-9-O-acetylesterase specificity) [influenza C virus]; physiological function (besides sialidases, the haemagglutinin-esterases of Influenza C virus, Isavirus, Betacoronaviruses and Toroviruses represent another class of receptor-destroying enzymes, RDEs. They are sialate-O-acetylesterases, SOAE, hydrolysing O-acetyl esters of O-acetylated sialic acid derivatives as sialate-4-O-acetylesterases, 4-SOAE, and sialate-9-O-acetylesterases, 9-SOAE. The enzyme of Mouse hepatitis virus strain S exhibits sialate-4-O-acetylesterase specificity) [Murine hepatitis virus]; physiological function (besides sialidases, the haemagglutinin-esterases of Influenza C virus, Isavirus, Betacoronaviruses and Toroviruses represent another class of receptor-destroying enzymes, RDEs. They are sialate-O-acetylesterases, SOAE, hydrolysing O-acetyl esters of O-acetylated sialic acid derivatives as sialate-4-O-acetylesterases, 4-SOAE, and sialate-9-O-acetylesterases, 9-SOAE. The enzyme of Rat sialoadacryoadenitis coronavirus exhibits sialate-4-O-acetylesterase specificity) [Rat sialodacryoadenitis coronavirus]
pH optimum: 7.4 (assay at) [influenza C virus, Murine hepatitis virus, bovine coronavirus, Rat sialodacryoadenitis coronavirus]
Temperature optimum: 22 °C (assay at room temperature) [influenza C virus, Murine hepatitis virus, bovine coronavirus, Rat sialodacryoadenitis coronavirus]
Names used: 4-SOAE [influenza C virus, Murine hepatitis virus, bovine coronavirus, Rat sialodacryoadenitis coronavirus]; 9-SOAE [influenza C virus, Murine hepatitis virus, bovine coronavirus, Rat sialodacryoadenitis coronavirus]; sialate-4-O-acetylesterase [influenza C virus, Murine hepatitis virus, bovine coronavirus, Rat sialodacryoadenitis coronavirus]; sialate-9-O-acetylesterase [influenza C virus, Murine hepatitis virus, bovine coronavirus, Rat sialodacryoadenitis coronavirus]; sialate-O-acetylesterase [influenza C virus, Murine hepatitis virus, bovine coronavirus, Rat sialodacryoadenitis coronavirus]; SOAE [influenza C virus, Murine hepatitis virus, bovine coronavirus, Rat sialodacryoadenitis coronavirus]

Mandal, C.; Mandal, C.; Chandra, S.; Schauer, R.; Mandal, C. Regulation of O-acetylation of sialic acids by sialate-O-acetyltransferase and sialate-O-acetylesterase activities in childhood acute lymphoblastic leukemia (2012), Glycobiology, 22, 70-83.
Organisms: Homo sapiens
Function: malfunction (decreased sialate-O-acetylesterase activity occurs both in lysosomal and cytosolic fractions of childhood acute lymphoblastic leukemia, ALL, cell lines and primary cells from bone marrow of patients compared to peripheral blood mononuclear cells from healthy donors, which preferentially hydrolyse O-acetyl groups at C-9 of Sia); physiological function (sialate-O-acetylesterases, SIAE, are important enzymes in sialic acid metabolism. They hydrolyse 4- or 9-O-acetyl groups of either glycosidically linked or free sialic acids released from glycoconjugates by sialidases. Both sialate-O-acetylesterase, SIAE, and sialate-O-acetyltranferase, SOAT, activities seem to be responsible for the enhanced level of Neu5,9Ac2 in lymphoblasts, which is a hall mark in acute lymphoblastic leukemia)
Expression: down-regulated (expression of lysosomal and cytosolic form of SIAE is significantly downregulated both in lymphoblasts of acute lymphoblastic leukemia patients and acute lymphoblastic leukemia-cell line in comparison to peripheral blood mononuclear cells from healthy donors, semi-quantitative RT-PCR using specific primers for both SIAE genes, overview)
Localisation: cytosol; lysosome; multiple transcript variants of this gene encode different isoforms, found either in the lysosome or in the cytosol. The variant 1 represents the shorter transcript but encodes the longer protein, isoform 1, referred to as the lysosomal form of the protein. The variant 2 differs in the 5' UTR and coding region compared to transcript variant 1. The resulting protein, isoform 2, has a distinct N-terminus and is also referred as the cytosolic form of the protein
Source tissue: B-lymphocyte; lymphoblast; T-lymphocyte
Names used: SIAE; sialate-O-acetylesterase

Langereis, M.A.; van Vliet, A.L.; Boot, W.; de Groot, R.J. Attachment of mouse hepatitis virus to O-acetylated sialic acid is mediated by hemagglutinin-esterase and not by the spike protein (2010), J. Virol., 84, 8970-8974.
Organisms: Betacoronavirus 1, Murine coronavirus, Murine coronavirus DVIM, Murine hepatitis virus, Murine hepatitis virus strain S
Protein: MHV-DVIM, a Murine coronavirus, MuCoV, or Mouse hepatitis virus, MHV, species [Murine coronavirus, Murine coronavirus DVIM]; MHV-A59,a Murine coronavirus, MuCoV, or Mouse hepatitis virus, MHV, species [Murine hepatitis virus]; MHV-S, a Murine coronavirus, MuCoV, or Mouse hepatitis virus, MHV, species [Murine hepatitis virus strain S]
Natural substrates and products: MHV Sia receptor-binding specificity corresponds to the sialate-O-acetylesterase substrate preference of hemagglutinin-esterase , and hemagglutinin-esterase is sufficient to mediate virion binding to natural sialoglycoconjugates [Murine hepatitis virus, Murine coronavirus, Murine coronavirus DVIM]; MHV Sia receptor-binding specificity corresponds to the sialate-O-acetylesterase substrate preference of hemagglutinin-esterase, and hemagglutinin-esterase is sufficient to mediate virion binding to natural sialoglycoconjugates [Murine hepatitis virus strain S]
Substrates and products: 4-nitrophenyl acetate + H2O -> 4-nitrophenol + acetate [Murine hepatitis virus, Murine coronavirus, Murine hepatitis virus strain S, Betacoronavirus 1, Murine coronavirus DVIM]
Function: evolution (in apparent contrast to human and ungulate host range variants of Betacoronavirus-1, murine coronaviruses actually bind to O-Ac-sialic acids via hemagglutinin-esterase exclusively. Apparently, expansion of group A betacoronaviruses into new hosts and niches is accompanied by changes in hemagglutinin-esterase ligand and substrate preference and in the roles of hemagglutinin-esterase and sialidase in Sia receptor usage) [Murine hepatitis virus, Murine coronavirus, Murine hepatitis virus strain S, Betacoronavirus 1]
Variants: construction of recombinant MHV-A59 derivatives in which the autologous genes for hemagglutinin-esterase and sialidase are replaced by those of MHV-S or MHV-DVIM by targeted RNA recombination. The mutants do not express functional hemagglutinin-esterase, in MHV-A59, the hemagglutinin-esterase gene is interrupted by a nonsense mutation at codon 15 and that consequently MHV-A59 and derivates rMHV-A59-SDVIM and rMHV-A59-SS do not express the hemagglutinin-esterase protein [Murine hepatitis virus]
Names used: hemagglutinin-esterase [Murine hepatitis virus, Murine coronavirus, Murine hepatitis virus strain S, Betacoronavirus 1]; sialate-O-acetylesterase [Murine hepatitis virus, Murine coronavirus, Murine hepatitis virus strain S, Betacoronavirus 1]

Rangarajan, E.S.; Ruane, K.M.; Proteau, A.; Schrag, J.D.; Valladares, R.; Gonzalez, C.F.; Gilbert, M.; Yakunin, A.F.; Cygler, M. Structural and enzymatic characterization of NanS (YjhS), a 9-O-acetyl N-acetylneuraminic acid esterase from Escherichia coli O157:H7 (2011), Protein Sci., 20, 1208-1219.
Organisms: Escherichia coli
Protein: gene nanS, part of the nanCMS operon
Natural substrates and products: N-acetyl-O-9-acetylneuraminate + H2O -> N-acetylneuraminate + acetate (contribution of Ser19 and His301 to catalysis, active site structure, overview)
Substrates and products: 4-nitrophenylacetate + H2O -> 4-nitrophenol + acetate; NanS is also active on phenylacetate, butylacetate, triacetin, and slightly on rosmarinic acid and propylacetate, substrate specificity, overview. NanS shows negligible aryl esterase activity with alpha-naphthyl acetate and alpha-naphthyl propionate as substrates and no measurable lipolytic activity or thioesterase activity; N-acetyl-O-9-acetylneuraminate + H2O -> N-acetylneuraminate + acetate (best substrate); O-9-acetyl-GD3-S-phenyl + H2O -> ? (i.e. 9-O-acetyl-NeuAcalpha-2,8-NeuAcalpha-2,3-Galbeta-1,4-Glcbeta-S-phenyl)
Specific activity: 1.29 µmol/min/mg (substrate O-9-acetyl-GD3-S-phenyl, pH 7.2, 25°C); 2.31 µmol/min/mg (substrate N-acetyl-O-9-acetylneuraminate, pH 7.2, 25°C)
Function: evolution (although the backbone of the structure is similar to previously characterized family members, sequence comparisons indicate that this family can be further subdivided into two subfamilies with somewhat different fingerprints. NanS is the founding member of group II. Sequence motifs and two subfamilies of SGNH hydrolases, overview); the NanS catalytic center contains Ser19 and His301 but no Asp/Glu is present to form the classical catalytic triad
Variants: E26A (site-directed mutagenesis, the mutant shows highly reduced activity compared to the wild-type NanS); H301N (site-directed mutagenesis, inactive mutant); S19A (site-directed mutagenesis, inactive mutant); S300A (site-directed mutagenesis, the mutant shows reduced activity compared to the wild-type NanS); T294A (site-directed mutagenesis, the mutant shows reduced activity compared to the wild-type NanS); T294S (site-directed mutagenesis, the mutant shows reduced activity compared to the wild-type NanS)
Subunits: monomer (by gel filtration and dynamic light scattering, NanS adopts a SGNH hydrolase fold. The monomer has a central seven-stranded mixed beta-sheet with a strand order of beta5, beta2, beta6, beta1, beta9, beta10, beta11. Additionally, two beta-hairpins are present following strands beta2 and beta6. The N- and C-terminal alpha-helices, alpha1 and alpha7 respectively, are situated on the concave side of the beta-sheet while the remaining alpha-helices (alpha2, alpha4, and alpha6) are positioned on the convex side with alpha3 and alpha5 being one-turn 310-helices. Several extended loops are present on the concave side of the beta-sheet. One solvent exposed loop, Asn216-Thr218, located between alpha4 and beta6 is disordered in the structure); sequence motifs and two subfamilies of SGNH hydrolases, overview
pH optimum: 7.2 (assay at)
Temperature optimum: 25 °C (assay at)
Crystal structure: purified wild-type apo-NanS and SeMet-labeled NanS, mixing of 0.001 ml of protein in the final buffer with 0.001 ml of reservoir solution containing 0.2 M NaCl, 0.1 M Bis-Tris pH 5.5, 30% w/v PEG 3350, in micro batch experiments under oil, X-ray diffraction structure determination and analysis at 1.6-2.2 A resolution
Names used: 9-O-acetyl N-acetylneuraminic acid esterase; NanS belongs to the SGNH superfamily of hydrolases; NANS; YjhS